MNXR172746: enoyl-[acyl-carrier-protein] reductase (NADH)

Reaction: Enzyme-Ligand-Inhibitor complex (MNXM1100142) = EnvM (MNXM1100143) + diazaborine (MNXM155289) + NAD(+) (MNXM8)
Not balanced or not checked.
Compounds:
- Enzyme-Ligand-Inhibitor complex (MNXM1100142; sabiorkM:30959)
- EnvM (MNXM1100143; sabiorkM:30961)
- diazaborine (MNXM155289; chebi:83945), C14H13BN2O3S, charge 0, SMILES CC1=CC=C(S(=O)(=O)N2N=CC3=C(C=CC=C3)B2O)C=C1
- NAD(+) (MNXM8; chebi:57540), C21H26N7O14P2, charge -1, SMILES NC(=O)C1=CC=C[N+]([C@@H]2O[C@H](COP(=O)([O-])OP(=O)([O-])OC[C@H]3O[C@@H](N4C=NC5=C4N=CN=C5N)[C@H](O)[C@@H]3O)[C@@H](O)[C@H]2O)=C1
EC numbers: 1.3.1.9 (enoyl-[acyl-carrier-protein] reductase (NADH))

The same reaction in each source database:
- SABIO-RK 14942: NAD+ + 2-(Toluene-4-sulfonyl)-2H-benzo[d][1,2,3]diazaborinin-1-ol + EnvM = Enzyme-Ligand-Inhibitor complex
